Relations between molecules in a Homo sapiens pathway from PathBank.
These relations were computed from reaction records, so a cited paper may support only one of the underlying steps.

ALOX15 catalyses a step that precedes the step catalysed by GPX1 [PMID 1662607, 2217179, 2318885, 2377602, 2501828, 6816802 and 6 more].
ALOX5 catalyses a step that precedes the step catalysed by GPX1 [PMID 3006030, 3118366, 3164719, 6816802, 8428933, 10549853 and 3 more]; LTA4H [PMID 1897988, 2995393, 3006030, 3118366, 3164719, 6322165 and 13 more].
PLA2G4B catalyses a step that precedes the step catalysed by ALOX12, ALOX15, ALOX15B, ALOX5.
PTGDS catalyses a step that precedes the step catalysed by AKR1C3 [PMID 8093029].
PTGS1 catalyses a step that precedes the step catalysed by PTGES [PMID 1907252, 10922363, 11847219, 14511332]; PTGIS [PMID 1380156, 1907252, 2120373, 2491846, 4514999, 7947975 and 4 more]; PTGS2 [PMID 1380156, 4514999, 4521806, 4776443, 7947975, 9139685 and 9 more]; TBXAS1 [PMID 945611, 1380156, 1907252, 4514999, 7925341, 7947975 and 4 more].
PTGS2 catalyses a step that precedes the step catalysed by PTGES [PMID 1907252, 10922363, 11847219, 14511332, 16373578]; PTGIS [PMID 1380156, 1907252, 2120373, 2491846, 4514999, 7947975 and 5 more]; PTGS1 [PMID 1380156, 4514999, 4521806, 4776443, 7947975, 9139685]; TBXAS1 [PMID 945611, 1380156, 4514999, 7925341, 7947975, 9139685 and 4 more].
5-HPETE is consumed under control of ALOX5, GPX1.
Each of Lecithin, PC(14:0/20:4(5Z,8Z,11Z,14Z)), 1-myristoyl-sn-glycero-3-phosphocholine is consumed under control of PLA2G4B.
11,12-EET is consumed under control of EPHX2.
dioxygen is consumed under control of CYP2U1, CYP4A11, CYP4F8.
prostaglandin E2 is consumed under control of CBR1 [PMID 7005231, 18493841].
prostaglandin H2 is consumed under control of PRXL2B [PMID 18006499, 20950588]; PTGDS [PMID 20667974]; PTGES [PMID 10922363, 12835322, 18682561]; PTGIS [PMID 15115769, 17641676]; TBXAS1 [PMID 7925341, 11297515, 11465543, 18264100].
prostaglandin D2 is consumed under control of AKR1C3 [PMID 3862115, 15047184, 19010312, 19997560, 20036328].
15(S)-HPETE is consumed under control of CYP2C8; GPX1 [PMID 2501828].
leukotriene B4 is consumed under control of CYP4F2 [PMID 9539102, 9799565].
leukotriene A4 is consumed under control of LTA4H [PMID 2995393, 6490615]; LTC4S [PMID 7937884, 8052639].
arachidonic acid is consumed under control of ALOX12B [PMID 30258081]; ALOX12 [PMID 17027136]; ALOX15B, CYP2E1, CYP2J2, CYP2U1, CYP4F8, PLA2G4B; ALOX15 [PMID 8305483, 23872364]; ALOX5 [PMID 18295198, 18951527, 30258081]; CYP2B6, CYP2C8 [PMID 12675279]; CYP4A11, CYP4F3 [PMID 30259074]; PTGS1 [PMID 9266823, 10718109, 12538810, 12545150, 16141368, 20933508]; PTGS2 [PMID 8621535, 9266823, 10718109, 12538810, 18297109, 21857970 and 1 more].
glutathione is consumed under control of GPX1 [PMID 10833429, 10919671, 12398934, 12829378, 23152058, 25047527]; LTC4S.
leukotriene C4 is consumed under control of GGT1 [PMID 6122208, 21447318].
prostaglandin G2 is consumed under control of PTGS1, PTGS2 [PMID 1380156, 4514999, 7947975, 9139685].
Each of 11H-14,15-EETA, 15H-11,12-EETA is consumed under control of CYP2C8.
Each of 14,15-EET, 5,6-EET, 8,9-EET is consumed under control of EPHX2 [PMID 12468260, 15096040].
5-HPETE is used to produce 5(S)-HETE, glutathione disulfide, leukotriene A4.
Each of Lecithin, PC(14:0/20:4(5Z,8Z,11Z,14Z)) is used to produce 1-myristoyl-sn-glycero-3-phosphocholine, arachidonic acid.
11,12-EET is used to produce (5Z,8Z,14Z)-11,12-dihydroxyicosatrienoic acid.
dioxygen is used to produce 20-HETE, water.
prostaglandin E2 is used to produce prostaglandin F2alpha [PMID 7005231, 18493841]; prostaglandin A2 [PMID 2717650, 5903721].
prostaglandin I2 is used to produce 6-oxoprostaglandin F1alpha [PMID 15115769].
prostaglandin H2 is used to produce prostaglandin E2 [PMID 10922363, 12835322, 18682561]; prostaglandin I2 [PMID 15115769, 17641676]; prostaglandin F2alpha [PMID 10622721, 14979715, 16475787, 18006499, 20950588]; prostaglandin D2 [PMID 11672424, 12627223, 20667974]; thromboxane A2 [PMID 7925341, 11465543].
prostaglandin D2 is used to produce prostaglandin J2 [PMID 11907120]; 11-epi-prostaglandin F2alpha [PMID 3862115, 15047184].
12(S)-HPETE is used to produce 12(S)-HETE [PMID 6816802, 8428933, 11115402]; 12-oxo-ETE.
thromboxane A2 is used to produce thromboxane B2 [PMID 1059088, 11297515].
15(S)-HPETE is used to produce 15(S)-HETE [PMID 2501828]; 11H-14,15-EETA, 15H-11,12-EETA, 5,6-Ep-15S-HETE, glutathione disulfide.
20-hydroxy-leukotriene B4 is used to produce 20-hydroxy-20-oxoleukotriene B4.
leukotriene B4 is used to produce 20-hydroxy-leukotriene B4 [PMID 9539102, 9799565]; 12-dehydro-leukotriene B4 [PMID 8394361, 8576264, 9461497].
leukotriene A4 is used to produce leukotriene B4 [PMID 2995393, 6490615]; leukotriene C4 [PMID 7937884, 8052639].
arachidonic acid is used to produce 11,12-EET, 12(R)-HPETE, 12(S)-HPETE, 14,15-EET, 15(S)-HPETE, 16(R)-HETE, 19(S)-HETE, 20-HETE, 5,6-EET, 5-HPETE, 8(S)-HPETE, 8,9-EET, 8beta-prostane, Lecithin, PC(14:0/20:4(5Z,8Z,11Z,14Z)), prostaglandin G2, water.
glutathione is used to produce 15(S)-HETE, 5(S)-HETE, glutathione disulfide, leukotriene C4.
leukotriene C4 is used to produce L-glutamic acid; leukotriene D4 [PMID 6122208, 21447318].
prostaglandin J2 is used to produce 13,14-dihydro-Delta(12)-prostaglandin J2 [PMID 11907120].
prostaglandin C2 is used to produce prostaglandin B2 [PMID 234423, 11301410].
prostaglandin G2 is used to produce prostaglandin H2 [PMID 1380156, 4514999, 7947975, 9139685].
prostaglandin A2 is used to produce prostaglandin C2 [PMID 234423, 11301410].
13,14-dihydro-Delta(12)-prostaglandin J2 is used to produce 15-deoxy-Delta(12,14)-prostaglandin J2 [PMID 11907120].
6-oxoprostaglandin F1alpha is used to produce 6-oxoprostaglandin E1.
5(S)-HETE is used to produce 5-oxo-ETE [PMID 1326548].
thromboxane B2 is used to produce 11-dehydro-thromboxane B2 [PMID 3461463, 3823488, 8200461].
8beta-prostane is used to produce 2,3-dinor-8-epi-prostaglandin F1alpha, 2,3-dinor-8-epi-prostaglandin F2alpha.
11H-14,15-EETA is used to produce 11,14,15-trihydroxy-(5Z,8Z,12E)-icosatrienoic acid.
12(R)-HPETE is used to produce 12(R)-HETE [PMID 6816802, 8428933, 11115402].
14,15-EET is used to produce (5Z,8Z,11Z)-14,15-dihydroxyicosatrienoic acid [PMID 12468260, 15096040].
15H-11,12-EETA is used to produce 11,12,15-THETA.
5,6-EET is used to produce 5,6-DHET [PMID 12468260, 15096040].
8(S)-HPETE is used to produce 8(S)-HETE.
8,9-EET is used to produce (5Z,11Z,14Z)-8,9-dihydroxyicosatrienoic acid [PMID 12468260, 15096040].
5,6-Ep-15S-HETE is used to produce leukotriene A4.
1-myristoyl-sn-glycero-3-phosphocholine is used to produce Lecithin, PC(14:0/20:4(5Z,8Z,11Z,14Z)).
AKR1C3 controls production of 11-epi-prostaglandin F2alpha [PMID 3862115, 15047184].
ALOX12 controls production of 12(S)-HPETE [PMID 2217179, 2318885, 2377602, 8334154].
ALOX12B controls production of 12(R)-HPETE [PMID 9618483].
ALOX15 controls production of 15(S)-HPETE [PMID 1662607, 8334154, 11839751, 17662651, 18570379].
ALOX15B controls production of 8(S)-HPETE.
ALOX5 controls production of 5-HPETE; leukotriene A4 [PMID 3006030, 3118366, 3164719].
CBR1 controls production of prostaglandin F2alpha [PMID 7005231, 18493841].
CYP2B6 controls production of 11,12-EET [PMID 8651708]; 14,15-EET, 5,6-EET, 8,9-EET [PMID 8631948, 8651708, 8913342, 11451964].
CYP2C8 controls production of 11,12,15-THETA, 11,14,15-trihydroxy-(5Z,8Z,12E)-icosatrienoic acid, 11H-14,15-EETA, 15H-11,12-EETA, 16(R)-HETE.
Each of CYP2E1, CYP2J2 controls production of 19(S)-HETE.
CYP2U1 controls production of 19(S)-HETE, water; 20-HETE [PMID 9618440, 12432928, 14660610, 15258110, 15611369].
CYP4A11 controls production of water; 20-HETE [PMID 9618440, 12432928, 14660610, 15258110, 15611369, 30259074].
CYP4F2 controls production of 20-hydroxy-leukotriene B4 [PMID 9539102, 9799565].
CYP4F3 controls production of 20-HETE [PMID 30259074].
CYP4F8 controls production of 20-HETE, water.
EPHX2 controls production of (5Z,11Z,14Z)-8,9-dihydroxyicosatrienoic acid, (5Z,8Z,11Z)-14,15-dihydroxyicosatrienoic acid, (5Z,8Z,14Z)-11,12-dihydroxyicosatrienoic acid, 5,6-DHET [PMID 12468260, 15096040].
GGT1 controls production of L-glutamic acid; leukotriene D4 [PMID 6122208, 21447318].
GPX1 controls production of 15(S)-HETE [PMID 2501828]; glutathione disulfide; 5(S)-HETE [PMID 6816802, 8428933, 10549853, 11115402].
LTA4H controls production of leukotriene B4 [PMID 2827578, 2995393, 6490615, 17371808, 20840853].
LTC4S controls production of leukotriene C4 [PMID 7937884, 8052639, 10666225].
PLA2G4B controls production of 1-myristoyl-sn-glycero-3-phosphocholine, Lecithin, PC(14:0/20:4(5Z,8Z,11Z,14Z)), arachidonic acid.
PRXL2B controls production of prostaglandin F2alpha [PMID 18006499, 20950588].
PTGDS controls production of prostaglandin D2 [PMID 20667974].
PTGES controls production of prostaglandin E2 [PMID 10922363, 12835322, 17369862, 18682561, 19428335, 20042640].
PTGIS controls production of prostaglandin I2 [PMID 15115769, 17641676].
Each of PTGS1, PTGS2 controls production of prostaglandin H2 [PMID 1380156, 4514999, 7947975, 9139685]; prostaglandin G2 [PMID 4521806, 4776443].
TBXAS1 controls production of thromboxane A2 [PMID 7925341, 11465543].
Each of 5-HPETE, 15(S)-HPETE, leukotriene A4 reacts with glutathione.
dioxygen reacts with arachidonic acid.
arachidonic acid reacts with 1-myristoyl-sn-glycero-3-phosphocholine.

Genes (29): AKR1C3, ALOX12, ALOX12B, ALOX15, ALOX15B, ALOX5, CBR1, CYP2B6, CYP2C8, CYP2E1, CYP2J2, CYP2U1, CYP4A11, CYP4F2, CYP4F3, CYP4F8, EPHX2, GGT1, GPX1, LTA4H, LTC4S, PLA2G4B, PRXL2B, PTGDS, PTGES, PTGIS, PTGS1, PTGS2, TBXAS1
Small molecules (65): (5Z,11Z,14Z)-8,9-dihydroxyicosatrienoic acid; (5Z,8Z,11Z)-14,15-dihydroxyicosatrienoic acid; (5Z,8Z,14Z)-11,12-dihydroxyicosatrienoic acid; 1-myristoyl-sn-glycero-3-phosphocholine; 11,12,15-THETA; 11,12-EET; 11,14,15-trihydroxy-(5Z,8Z,12E)-icosatrienoic acid; 11-dehydro-thromboxane B2; 11-epi-prostaglandin F2alpha; 11H-14,15-EETA; 12(R)-HETE; 12(R)-HPETE; 12(S)-HETE; 12(S)-HPETE; 12-dehydro-leukotriene B4; 12-oxo-ETE; 13,14-dihydro-Delta(12)-prostaglandin J2; 14,15-EET; 15(S)-HETE; 15(S)-HPETE; 15-deoxy-Delta(12,14)-prostaglandin J2; 15H-11,12-EETA; 16(R)-HETE; 19(S)-HETE; 2,3-dinor-8-epi-prostaglandin F1alpha; 2,3-dinor-8-epi-prostaglandin F2alpha; 20-HETE; 20-hydroxy-20-oxoleukotriene B4; 20-hydroxy-leukotriene B4; 5(S)-HETE; 5,6-DHET; 5,6-EET; 5,6-Ep-15S-HETE; 5-HPETE; 5-oxo-ETE; 6-oxoprostaglandin E1; 6-oxoprostaglandin F1alpha; 8(S)-HETE; 8(S)-HPETE; 8,9-EET; 8beta-prostane; L-glutamic acid; Lecithin; PC(14:0/20:4(5Z,8Z,11Z,14Z)); arachidonic acid; dioxygen; glutathione; glutathione disulfide; leukotriene A4; leukotriene B4; leukotriene C4; leukotriene D4; prostaglandin A2; prostaglandin B2; prostaglandin C2; prostaglandin D2; prostaglandin E2; prostaglandin F2alpha; prostaglandin G2; prostaglandin H2; prostaglandin I2; prostaglandin J2; thromboxane A2; thromboxane B2; water

Pathway: Salicylate-Sodium Action Pathway